Mechanism of immune dysfunction in Huntington’s disease
HTT-lowering reverses Huntington’s disease immune dysfunction caused by NFκB pathway dysregulation. Ulrike Träger, et al. Brain. 2014 Mar;137(3):819-833. PMC3983408, Figure 7

Mechanism of immune dysfunction in Huntington’s disease. (A) In normal wild-type HTT expressing myeloid cells, lipopolysaccharide binds the TLR4 receptor activating the NFκB pathway triggering production of pro-inflammatory cytokines such as IL-6 and TNFα. (B) Mutant (m)HTT interferes with the NFκB pathway by two distinct mechanisms. The mutant protein binds IKKγ to directly cause increased IκB degradation and NFκB transcription factor translocation, allowing increased transcription of target genes such as IL-6 and TNFα. Moreover, mutant HTT causes transcriptional changes leading to increased expression of key molecules within the signalling cascade likely to increase signalling transduction rate.

Possible Homo sapiens genes, matched automatically to the figure's text: IRAK4, IL6, IRAK1, 100187907
